Cadmium
Canis lupus familiaris, Comparative Toxicogenomics Database, MeSH D002104

Cadmium results in increased expression of protein:
- HSP70 (PMID 12915104)
